PRM3 (SGD:S000006113)
GO-CAM causal activity model. Organism: Saccharomyces cerevisiae S288C.

Annotated activities:
- PRM3 acts in nuclear membrane fusion involved in karyogamy [mutant phenotype: PMID 19297527]
- PRM3 acts in karyogamy involved in conjugation with cellular fusion [mutant phenotype: PMID 19297527]
- PRM3 has no recorded molecular function [no data found: GO_REF:0000015]
Other statements:
- PRM3 (located in nuclear envelope) [direct assay: PMID 12514182]
- PRM3 (located in nuclear periphery) [high throughput direct assay: PMID 26928762]
- PRM3 (located in spindle pole body) [direct assay: PMID 19297527]